Caption: Different stages in the RNA polymerase II CTD cycle. Physical or functional interactions are shown as black arrows, enzymatic activities with red arrows. Phosphorylations are shown as small pink (low level) or large red (high level) crosses. A. In the preinitiation complex (PIC), transcription activators (ACT) recruit RNApII by interacting with the Mediator (MED). Once in the PIC, Mediator stimulates the TFIIH kinase (H), which phosphorylates CTD Ser5 and Ser7. CTD phosphorylation then triggers Mediator dissociation. B. In early elongation, CTD Ser5P helps recruit mRNA capping enzymes, the H3K4 methyltransferase, and the yeast early termination pathway machinery. Ser7P (or 5P/7P) also recruits Integrator to mammalian snRNA genes. Early CTD Ser2 phosphorylation is triggered by association of the Cdk9/Bur1 kinase with Ser5P and/or capping enzymes. This kinase also phosphorylates the Spt4/5 elongation factor, which then contributes to elongation and nucleosome methylation via the PAF complex. Spt4/5 may also interact with mRNA capping enzymes (not shown). C. In late elongation, the yeast Ctk1/Lsk1 or mammalian Cdk9 kinases more extensively phosphorylate Ser2. This modification helps recruit Spt6 and the H3K36 methyltransferase to co-transcriptionally modify chromatin. Ser2P also interacts with polyadenylation and termination machinery at mRNA 3′ ends.
Paper: Progression through the RNA polymerase II CTD cycle. Stephen Buratowski. Mol Cell. ;36(4):541-546. PMC3232742, F1
Pathway figure: Different stages in the RNA polymerase II CTD cycle
